腺苷/A2AR信号通路阻断在肿瘤治疗中的应用
腺苷/A2AR信号通路阻断在肿瘤治疗中的应用. , et al. Zhongguo Fei Ai Za Zhi. 2022 Jul 20;25(7):460-467. PMC9346148, F1

腺苷代谢通路。腺苷的前体ATP可由细胞裂解/死亡、胞吐、通道释放或转运体等多种方式释放到细胞外。ATP经CD39酶解生成AMP，AMP经CD73生成腺苷，这是腺苷生成的经典途径。此外，NAD+也可作为底物，在CD38和CD203a作用下生成AMP进而生成腺苷。细胞外腺苷可作用于四种受体（A1R、A2AR、A2BR、A3R）发挥作用，或被ADA代谢生成肌苷，或被核苷转运体转运至胞内。在细胞内，腺苷和AMP、AMP和ATP可在酶的作用下相互转化。在腺苷的四种受体中，A1R和A3R抑制AC，下调cAMP，而A2AR和A2BR激活AC，上调cAMP，cAMP在免疫调节中发挥重要作用。ATP：三磷酸腺苷；AMP：一磷酸腺苷；ADO：腺苷；NAD+：烟酰胺腺嘌呤二核苷酸；ADA：腺苷脱氨酶；ADK：腺苷激酶；AC: 腺苷酸环化酶；cAMP：环磷酸腺苷。Adenosine metabolic pathway. ATP, the precursor of ADO, can be released into extracellular space by cell lysis/death, exocytosis, channels or transporters. Sequential hydrolysis of ATP to AMP by CD39 and AMP to ADO by CD73 is the canonical pathway to produce extracellular ADO. In addition, NAD+ can also act as a substrate to generate AMP and thus adenosine by CD38 and CD203a. Extracellular ADO can act on four receptors (A1R, A2AR, A2BR, and A3R), or be metabolized by ADA to generate inosine or transported into cells by nucleoside transporters. In the intracellular space, ADO and AMP, AMP and ATP can be converted to each other by enzymes. Among the four adenosine receptors, A1R and A3R inhibit AC and down-regulate cAMP while A2AR and A2BR activate AC and up-regulate cAMP, which play an important role in immune regulation. ATP: adenosine triphosphate; AMP: adenosine monophosphate; ADO: adenosine; NAD+: nicotinamide adenine dinucleotide; ADA: adenosine deaminase; ADK: adenosine kinase; AC: adenylate cyclase; cAMP: cyclic adenosine phosphate.

Automatic matches of the figure's words to Homo sapiens gene names (unchecked): ADO, ADK, ADA, CD38
Automatic matches of the figure's words to Mus musculus gene names (unchecked): Ado, Adk, ac, Ada, Cd38
